Intracellular HIF-1A regulation pathway in normoxia and hypoxia
Emerging Glycolysis Targeting and Drug Discovery from Chinese Medicine in Cancer Therapy. Zhiyu Wang, et al. Evid Based Complement Alternat Med. 2012;2012:873175. PMC3403522, F2

The intracellular HIF-1α regulation pathway in normoxia and hypoxia. Under normoxia, HIF-1α will be constituently ubiquitinated and subsequently degraded via proteasomal pathway after recruitment of von Hippel-Lindau protein (pVHL), which depends on the hydroxylation of proline residues on 564 and 402. However, under hypoxia, the praline hydroxylation of HIF-1α will be inhibited, HIF-1α will be translocated into the nucleus and combine with HIF-1β, then activate the transcription of a series of downstream genes including LDH-A, PDK1, GLUT-1, and VEGF. The levels of HIF-1α were also influenced by the PI3K/AKT pathway after stimulation of growth factors such as EGF and IGF.

Automatic matches of the figure's words to Homo sapiens gene names (unchecked): EGFR, MTOR, VHL, PDK1, LDHA
